boric acid
Danio rerio, Comparative Toxicogenomics Database, MeSH C032688

Boric acid results in decreased activity of protein:
- ache (PMID 22898132)
